Pogostemon herb (JP18)
KEGG drug D09125

Properties
* Source: Pogostemon cablin
* Component: Essential oil, Patchouli alcohol

Efficacy
* Antidiarrheal, Antipyretic, Gastric secretion accelarator

Classification
* Therapeutic category of drugs in Japan > 5  Crude drugs and Chinese medicine formulations > 51  Crude drugs > 510  Crude drugs > 5100  Crude drugs
* Risk category of Japanese OTC drugs > Second-class OTC drugs > Crude drugs > Patchouli
* Risk category of Japanese OTC drugs > Third-class OTC drugs > Crude drugs > Patchouli
* Traditional Chinese Medicine in Japan > Crude drugs > Drugs for dampness > Drugs for resolving dampness
* Crude drugs > Dicot plants: asterids > Lamiaceae (mint family)
* Drugs listed in the Japanese Pharmacopoeia > Crude drugs

Comment
* Lamiaceae (mint family) Pogostemon cablin above ground part
* Therapeutic category: 5100
* Product: D09125<JP>

Cross-references
* PubChem: 96025805
